Syntheses of Morpholino Imidazopyrazines
Recent Syntheses of PI3K/Akt/mTOR Signaling Pathway Inhibitors. Mark E. Welker, et al. Bioorg Med Chem. ;21(14):4063-4091. PMC3711139, F51

Automatic matches of the figure's words to Mus musculus gene names (unchecked): Br, Pd, Cat, Ar
